Organism: Mus musculus

Ligands in cell-cell communication lists:
Cadm1 (Cell adhesion molecule 1): listed by Baccin 2020, ConnectomeDB2025, LIANA mouse consensus; membrane ligand; curators' verdict: correct; PMID 15811952, 30131958, 17823505

Receptor: Crtam
Protein name: Cytotoxic and regulatory T-cell molecule